WRKY38 regulon
Arabidopsis thaliana, AGRIS AtRegNet

Regulator gene: AT5G22570, WRKY DNA-binding protein 38

Targets (1):
- PHB (AT2G34710), Homeobox-leucine zipper family protein / lipid-binding START domain-containing protein: direct, Taylor-Teeples et al. 2014, PMID 25533953
